Reaction: NADH + H(+) + Pyrene-4,5-dione = 4,5-Dihydroxypyrene + NAD(+)
Mass and charge balanced.
Compounds:
- NADH (MNXM10; chebi:57945), C21H27N7O14P2, charge -2, SMILES NC(=O)C1=CN([C@@H]2O[C@H](COP(=O)([O-])OP(=O)([O-])OC[C@H]3O[C@@H](N4C=NC5=C4N=CN=C5N)[C@H](O)[C@@H]3O)[C@@H](O)[C@H]2O)C=CC1
- H(+) (MNXM1; mnx:PROTON), H, charge 1, SMILES [H+]
- Pyrene-4,5-dione (MNXM9068; chebi:81602), C16H8O2, charge 0, SMILES O=C1C(=O)C2=CC=CC3=C2C2=C(C=CC=C12)C=C3
- 4,5-Dihydroxypyrene (MNXM6862; chebi:81601), C16H10O2, charge 0, SMILES OC1=C(O)C2=CC=CC3=C2C2=C(C=CC=C12)C=C3
- NAD(+) (MNXM8; chebi:57540), C21H26N7O14P2, charge -1, SMILES NC(=O)C1=CC=C[N+]([C@@H]2O[C@H](COP(=O)([O-])OP(=O)([O-])OC[C@H]3O[C@@H](N4C=NC5=C4N=CN=C5N)[C@H](O)[C@@H]3O)[C@@H](O)[C@H]2O)=C1

The same reaction in each source database:
- KEGG: Pyrene-4,5-dione + NADH + H+ <=> 4,5-Dihydroxypyrene + NAD+
- ModelSEED: NADH + H+ + Pyrene-4,5-dione = NAD + 4,5-Dihydroxypyrene

Names: R09219
EC numbers: 1.6.5.-
Source identifiers: KEGG R09219, ModelSEED rxn16081
MetaNetX MNXR112656
